# malate dehydrogenase
KEGG ortholog K00026
Symbol: MDH2
EC: 1.1.1.37

Reactions catalysed:
  (S)-Malate + NAD+ <=> Oxaloacetate + NADH + H+ (R00342)
  (2R)-3-Sulfolactate + NAD+ <=> 3-Sulfopyruvate + NADH + H+ (R07136)

Pathways:
  Citrate cycle (TCA cycle) (map00020)
  Cysteine and methionine metabolism (map00270)
  Sulfoquinovose metabolism (map00566)
  Pyruvate metabolism (map00620)
  Glyoxylate and dicarboxylate metabolism (map00630)
  Carbon fixation in photosynthetic organisms (map00710)
  Metabolic pathways (map01100)
  Biosynthesis of secondary metabolites (map01110)
  Microbial metabolism in diverse environments (map01120)
  Carbon metabolism (map01200)
  Peroxisome - yeast (map04149)

Modules:
  Citrate cycle (TCA cycle, Krebs cycle) (M00009)
  Citrate cycle, second carbon oxidation, 2-oxoglutarate => oxaloacetate (M00011)
  Glyoxylate cycle (M00012)
  CAM (Crassulacean acid metabolism), dark (M00168)
  C4-dicarboxylic acid cycle, NAD - malic enzyme type (M00171)

Diseases:
  Early infantile epileptic encephalopathy (H00606)

Functional classification:
  Enzymes > 1. Oxidoreductases > 1.1  Acting on the CH-OH group of donors > 1.1.1  With NAD+ or NADP+ as acceptor > 1.1.1.37  (S)-malate dehydrogenase (NAD+, oxaloacetate-forming)

Genes in model organisms:
  Homo sapiens (human): MDH2
  Mus musculus (house mouse): Mdh2
  Drosophila melanogaster (fruit fly): CG10748, CG10749, Mdh2
  Caenorhabditis elegans (nematode): mdh-2
  Saccharomyces cerevisiae (budding yeast): MDH3, MDH1, MDH2
  Arabidopsis thaliana (thale cress): mMDH1, PMDH1, mMDH2, MDH, PMDH2
  Rattus norvegicus (rat): Mdh2
  Danio rerio (zebrafish): mdh2
  Schizosaccharomyces pombe (fission yeast): mdh1
  Oryza sativa japonica (Japanese rice): 4326249, 4327423, 4334274, 4339682, 4343993, 4345657, OsJ_36976

Cross-references:
  GO: 0030060

References:
  Minarik P et al. Malate dehydrogenases--structure and function. Gen Physiol Biophys 21:257-65 (2002)
  Goward CR and Nicholls DJ. Malate dehydrogenase: a model for structure, evolution, and catalysis. Protein Sci 3:1883-8 (1994) PMID:7849603
  Madern D. Molecular evolution within the L-malate and L-lactate dehydrogenase super-family. J Mol Evol 54:825-40 (2002) doi:10.1007/s00239-001-0088-8
  Thompson LM et al. Gene sequence and primary structure of mitochondrial malate dehydrogenase from Saccharomyces cerevisiae. Biochemistry 27:8393-400 (1988) PMID:3072021
